Relations of Homo sapiens MIR194-1 in Comparative Toxicogenomics Database, through Pathway Commons

MIR194-1 is affected by chromium(6+) [PMID 35101437]; sodium arsenite [PMID 34032870].